Organism: Homo sapiens
Assembly: Heterodimer

Components:
RAMP3 (Receptor activity-modifying protein 3, UniProt O60896), 1 copy
CALCR (Calcitonin receptor, UniProt P30988), 1 copy

Ligands: Amylin (Amy, P10997-PRO_0000004106)
Disease: Type 2 diabetes [MONDO:0005148]: A subclass of Diabetes mellitus that is not insulin-responsive or dependent (NIDDM). It is characterized initially by insulin resistance and hyperinsulinemia; and eventually by glucose intolerance; hyperglycemia; and overt diabetes. Type II diabetes mellitus is no longer considered a disease exclusively found in adults. Patients seldom develop ketosis but often exhibit obesity.; Implicated in postmenopausal osteoporosis [EFO:0003854]: Metabolic disorder associated with fractures of the femoral neck, vertebrae, and distal forearm. It occurs commonly in women within 15-20 years after menopause, and is caused by factors associated with menopause including estrogen deficiency.
Reactome: R-HSA-420172
ChEMBL targets: CHEMBL2111190
Evidence: biological system reconstruction evidence based on inference from background scientific knowledge used in manual assertion (ECO:0005547)

Complex: Amylin receptor 3 complex
Complex Portal accession: CPX-3187
Also called: Amylin receptor AMY3, CALCR/RAMP3; AMY3 complex

A transmembrane, G-protein-coupled signalling receptor complex that serves as receptor for the amylin polypeptides (Amy). Amylin is produced in beta-islet cells of the pancreas. It is implicated in selective inhibition of insulin-stimulated glucose utilization and glycogen deposition in muscle, gastric emptying, gastric acid secretion, postprandial glucagon secretion and food intake and aids weight loss. CALCR only acts as amylin receptor when bound by RAMP proteins. In the absence of RAMP proteins, CALCR functions as calcitonin receptor. Unlike the calcitonin receptor-like receptors (CPX-2189, CPX-2191, CPX-3148), the calcitonin receptor can migrate to the plasma membrane without guidance from RAMP proteins.

Gene Ontology: amylin receptor complex 3 (GO:0150058); adenylate cyclase-activating G-protein coupled receptor signaling pathway (GO:0007189); amylin binding (GO:0097645); amylin receptor 3 signaling pathway (GO:0150061); amylin receptor activity (GO:0097643)